SSR4
Organism: Homo sapiens
Identifier: P51571
Protein name: Translocon-associated protein subunit delta

Regulation collected from pathway and interaction resources:
MAP3K1 (Mitogen-activated protein kinase kinase kinase 1) acts on SSR4 [PhosphoPoint, SPIKE; PMID 14743216, 17145710]
Binding partners, no direction known: HECW1 [HPRD, SPIKE; PMID 14684739, 16713569]; SSR3 [HINT, HPRD; PMID 36697828, 7916687]

Intercellular roles and location: intracellular, transmembrane